Pathway figure: Proposed role of essential fatty acids in “micromanaging” molecular actions
Paper: Molecular Targets of Omega 3 and Conjugated Linoleic Fatty Acids – “Micromanaging” Cellular Response. Francesco Visioli, et al. Front Physiol. 2012;3:42. PMC3289952, Figure 2
Candidate Homo sapiens genes, from OCR of the figure and alias matching: GPR32, DROSHA, DGCR8, PDCD4, AGO2, PTEN, CDKN1B, CEBPB

Caption: Proposed role of essential fatty acids in “micromanaging” molecular actions. miRNAs are transcribed from specific transcripts generating a primary precursor (Pri-miR). In the canonical pathway, the pri-miR is processed by the family of RNase III enzyme Drosha, generating the precursor hairpin (pre-miR) which is exported to the cytoplasm by Exportin 5 protein. In the cytoplasm, the second RNase III enzyme (Dicer) further cleaves the Pre-miR, generating the double strand ∼20-bp miRNA/miRNA* duplex. One strand of the miRNA/miRNA* duplex is preferentially incorporated into the miRNA-induced silencing complex (miRISC), whereas the other strand (passenger or miRNA*) is degraded. Argonaute 2 (Ago2) containing miRISC bind by base-pair to their target mRNAs and induce their translational repression or deadenylation and degradation. Conjugated linoleic acid (CLA) supplementation has been proposed to modulate the expression of different miRNAs in adipocytes, including miRNA-107, -143, -221, and miRNA-222 and postranscriptionally regulate the expression of different proteins involved in insulin signaling and adipocyte differentiation. DHA – through the resolving D1 (RvD1) pathway – may also modulate the resolution of acute inflammation. Resolvins are enzymatically synthesized from essential fatty acids, including DHA, during inflammation. Binding of RvD1 to its receptors ALX and/or GPR32 modulates the expression of different miRNAs that may be involved in this process. Different other studies propose that DHA and other polyunsaturated fatty acids modulate the expression of different miRNA in hepatocytes, glioblastoma or colon cancer cells related to different biological processes. miRNA-21 postranscriptionally regulates the tumor suppressor phosphatase and tensin homolog (PTEN) involved in different pathological processes.
